Reaction: Periplasmic O antigen group O:52 repeat unit on undecaprenyl diphosphate carrier (MNXM1094383) + 3 UDP (MNXM1102128) + ADP (MNXM40333) = UDP-N-acetyl-alpha-D-glucosamine (MNXM1104529) + ADP-beta-D-ribose (MNXM1104545) + 2 UDP-alpha-D-galactose (MNXM1104754) + Undecaprenyl diphospho N-acetyl-glucosamine (MNXM1363753)
Not balanced or not checked.
Compounds:
- Periplasmic O antigen group O:52 repeat unit on undecaprenyl diphosphate carrier (MNXM1094383; biggM:udcdpglcnac_b1_3_gal_a1_4_glcnac_b1_4_gal_b1_4_rib)
- UDP (MNXM1102128; chebi:58223), C9H11N2O12P2, charge -3, SMILES O=C1C=CN([C@@H]2O[C@H](COP(=O)([O-])OP(=O)([O-])[O-])[C@@H](O)[C@H]2O)C(=O)N1
- ADP (MNXM40333; chebi:456216), C10H12N5O10P2, charge -3, SMILES NC1=NC=NC2=C1N=CN2[C@@H]1O[C@H](COP(=O)([O-])OP(=O)([O-])[O-])[C@@H](O)[C@H]1O
- UDP-N-acetyl-alpha-D-glucosamine (MNXM1104529; chebi:57705), C17H25N3O17P2, charge -2, SMILES CC(=O)N[C@H]1[C@@H](OP(=O)([O-])OP(=O)([O-])OC[C@H]2O[C@@H](N3C=CC(=O)NC3=O)[C@H](O)[C@@H]2O)O[C@H](CO)[C@@H](O)[C@@H]1O
- ADP-beta-D-ribose (MNXM1104545; chebi:191409), C15H23N5O14P2, charge 0, SMILES NC1=C2N=CN([C@@H]3O[C@H](COP(=O)(O)OP(=O)(O)OC[C@H]4O[C@@H](O)[C@H](O)[C@@H]4O)[C@@H](O)[C@H]3O)C2=NC=N1
- UDP-alpha-D-galactose (MNXM1104754; chebi:66914), C15H22N2O17P2, charge -2, SMILES O=C1C=CN([C@@H]2O[C@H](COP(=O)([O-])OP(=O)([O-])O[C@H]3O[C@H](CO)[C@H](O)[C@H](O)[C@H]3O)[C@@H](O)[C@H]2O)C(=O)N1
- Undecaprenyl diphospho N-acetyl-glucosamine (MNXM1363753; biggM:unaga), C63H103NO12P2, charge -2, SMILES CC(=O)NC1C(OP(=O)([O-])OP(=O)([O-])OCC=C(C)CCC=C(C)CCC=C(C)CCC=C(C)CCC=C(C)CCC=C(C)CCC=C(C)CCC=C(C)CCC=C(C)CCC=C(C)CCC=C(C)C)OC(CO)C(O)C1O

The same reaction in each source database:
- BiGG: ADP C10H12N5O10P2 + 3 UDP C9H11N2O12P2 + Periplasmic O antigen group O:52 repeat unit on undecaprenyl diphosphate carrier = ADPribose C15H21N5O14P2 + UDP-N-acetyl-D-glucosamine + 2 UDPgalactose + Undecaprenyl diphospho N-acetyl-glucosamine

Names: Lumped glycosyltransferase reactions group O:52: acetyl-glucosaminyltransferase, ribofuranosyltransferase, galactosaminyltransferase

Source identifiers: BiGG GTLOA52
MetaNetX MNXR157946
